EC 2.4.1.185: flavanone 7-O-beta-glucosyltransferase (BRENDA)
Reaction: UDP-glucose + a flavanone = UDP + a flavanone 7-O-beta-D-glucoside
Class: Transferases > Glycosyltransferases > Hexosyltransferases
Synonyms: glucosyltransferase, uridine diphosphoglucose-flavanone 7-O-, hesperetin 7-O-glucosyl-transferase, naringenin 7-O-glucosyltransferase, UDPglucose:flavanone 7-O-beta-D-glucosyltransferase, UGT73A10
KEGG pathways: Biosynthesis of secondary metabolites; Flavone and flavonol biosynthesis; Flavonoid biosynthesis
MetaCyc pathways: apigenin glycosides biosynthesis; eupatolitin 3-O-glucoside biosynthesis; flavonol acylglucoside biosynthesis I - kaempferol derivatives; flavonol acylglucoside biosynthesis III - quercetin derivatives; hesperitin glycoside biosynthesis; kaempferol gentiobioside biosynthesis; kaempferol glycoside biosynthesis (Arabidopsis); kaempferol triglucoside biosynthesis; luteolin glycosides biosynthesis; naringenin glycoside biosynthesis; quercetin gentiotetraside biosynthesis; quercetin glucoside biosynthesis (Allium); quercetin glycoside biosynthesis (Arabidopsis); quercetin triglucoside biosynthesis; rutin biosynthesis

Protein in Citrus sinensis: cv. Valencia [Liu 2018]
Natural substrates and products in Citrus sinensis: the enzyme has flavonoid 7-O-glucosyltransferase and 7-O-rhamnosyltransferase activities in vivo [Liu 2018]; UDP-glucose + a flavanone -> UDP + a flavanone 7-O-beta-D-glucoside [Liu 2018]; UDP-glucose + a flavone -> UDP + a flavone 7-O-beta-D-glucoside [Liu 2018]; UDP-glucose + a flavonol -> UDP + a flavonol 7-O-beta-D-glucoside [Liu 2018]
Substrates and products in Citrus sinensis: in vitro, enzyme CsUGT76F1 can function as flavonoid 3-O-, 7-O-, and 3,7-O-glucosyltransferase, and as 7-O-rhamnosyltransferase with a broad range of flavonoid substrates that can be glucosylated at their 3- and/or 7-hydrogen sites by the recombinant enzyme, including flavanones, flavonols, and flavons, e.g. hesperetin, naringenin, diosmetin, quercetin, and kaempferol as acceptor substrates, and UDP-glucose and UDP-rhamnose as the sugar donors. Mass spectrometric product analysis (UPLC-Q-TOF-MS). The recombinant UGT can only accept UDP-rhamnose to rhamnosylate the 7-hydrogen position of quercetin and kaempferol, but not to catalyze the rhamnosylation of hesperetin, naringenin, and diosmetin. No flavonoid O-rutinoside (rhamnosyl-alpha-1,6-glucose) or O-neohesperidose (rhamnosyl-alpha-1,2-glucose) products are detected [Liu 2018]; UDP-glucose + diosmetin -> UDP + diosmetin 7-O-beta-D-glucoside [Liu 2018]; UDP-glucose + eriodictyol -> UDP + eriodictyol 7-O-beta-D-glucoside [Liu 2018]; UDP-glucose + hesperetin -> UDP + hesperetin 7-O-beta-D-glucoside [Liu 2018]; UDP-glucose + isosakuranetin -> UDP + isosakuranetin 7-O-beta-D-glucoside [Liu 2018]; UDP-glucose + kaempferol -> UDP + kaempferol 7-O-beta-D-glucoside (the enzyme can form kaempferol 3,7-O-diglucoside) [Liu 2018]; UDP-glucose + kaempferol -> UDP + kaempferol 3-O-beta-D-glucoside (the enzyme can form kaempferol 3,7-O-diglucoside, reaction of EC 2.4.1.91) [Liu 2018]; UDP-glucose + naringenin -> UDP + naringenin 7-O-beta-D-glucoside [Liu 2018]; UDP-glucose + quercetin -> UDP + quercetin 7-O-beta-D-glucoside [Liu 2018]; UDP-glucose + quercetin -> UDP + quercetin 3-O-beta-D-glucoside (reaction of EC 2.4.1.91) [Liu 2018]
KM in Citrus sinensis: 0.01516 mM for hesperetin (pH 7.5, 30°C, with UDP-glucose, recombinant enzyme) [Liu 2018]; 0.02041 mM for naringenin (pH 7.5, 30°C, with UDP-glucose, recombinant enzyme) [Liu 2018]; 0.02809 mM for kaempferol (pH 7.5, 30°C, with UDP-glucose, recombinant enzyme) [Liu 2018]; 0.03678 mM for quercetin (pH 7.5, 30°C, with UDP-glucose, recombinant enzyme) [Liu 2018]; 0.04327 mM for diosmetin (pH 7.5, 30°C, with UDP-glucose, recombinant enzyme) [Liu 2018]
kcat in Citrus sinensis: 0.46 s-1 for kaempferol (pH 7.5, 30°C, with UDP-glucose, recombinant enzyme) [Liu 2018]; 0.58 s-1 for quercetin (pH 7.5, 30°C, with UDP-glucose, recombinant enzyme) [Liu 2018]; 0.71 s-1 for naringenin (pH 7.5, 30°C, with UDP-glucose, recombinant enzyme) [Liu 2018]; 0.77 s-1 for hesperetin (pH 7.5, 30°C, with UDP-glucose, recombinant enzyme) [Liu 2018]; 1.6 s-1 for diosmetin (pH 7.5, 30°C, with UDP-glucose, recombinant enzyme) [Liu 2018]
kcat/KM in Citrus sinensis: 15.77 mM-1 s-1 for quercetin (pH 7.5, 30°C, with UDP-glucose, recombinant enzyme) [Liu 2018]; 16.38 mM-1 s-1 for kaempferol (pH 7.5, 30°C, with UDP-glucose, recombinant enzyme) [Liu 2018]; 34.79 mM-1 s-1 for naringenin (pH 7.5, 30°C, with UDP-glucose, recombinant enzyme) [Liu 2018]; 36.98 mM-1 s-1 for diosmetin (pH 7.5, 30°C, with UDP-glucose, recombinant enzyme) [Liu 2018]; 50.79 mM-1 s-1 for hesperetin (pH 7.5, 30°C, with UDP-glucose, recombinant enzyme) [Liu 2018]
Function in Citrus sinensis: malfunction (overexpression of the gene significantly increases the accumulations of quercetin 7-O-rhamnoside, quercetin 7-O-glucoside, and kaempferol 7-O-glucoside) [Liu 2018]
Source tissue in Citrus sinensis: fruit (relative expression of CsUGT76F1 in sweet orange peels and pulp during fruit development, overview) [Liu 2018]
pH optimum in Citrus sinensis: 7.5-8 (dependent on the substrate) [Liu 2018]
pH range in Citrus sinensis: 4-11 (activity range) [Liu 2018]
Temperature optimum in Citrus sinensis: 35-40 °C (dependent on the substrate) [Liu 2018]
Temperature range in Citrus sinensis: 10-70 °C (activity range) [Liu 2018]
Cloning in Citrus sinensis: DNA and amino acid sequence determination and analysis, sequence comparisons and phylogenetic analysis, quantitative RT-PCR expression analysis, recombinant expression in Nicotiana tabacum using the Agrobacterium tumefaciens strain EHA105 transfection method [Liu 2018]
Names used in Citrus sinensis: CsUGT76F1 [Liu 2018]; flavonoid glycosyltransferase [Liu 2018]

Protein in Citrus x paradisi: grapefruit [McIntosh 1990a]; studied in [McIntosh 1990b]
Natural substrates and products in Citrus x paradisi: UDP-alpha-D-glucose + 4',5',7-trihydroxyflavanone -> UDP + 4',5',7-trihydroxyflavanone 7-O-beta-D-glucoside (enzyme does not accept other flavanone or flavonol aglycones; product: trivial name prunin) [McIntosh 1990a]; UDP-alpha-D-glucose + 4',5',7-trihydroxyflavanone -> UDP + 4',5',7-trihydroxyflavanone 7-O-beta-D-glucoside (trivial name naringenin; product: trivial name prunin) [McIntosh 1990a]; UDP-alpha-D-glucose + 4',5',7-trihydroxyflavanone -> UDP + 4',5',7-trihydroxyflavanone 7-O-beta-D-glucoside (trivial name naringenin) [McIntosh 1990b]
Substrates and products in Citrus x paradisi: UDP-glucose + hesperetin -> UDP + hesperetin 7-O-glucoside (trivial name hesperetin, 83% of activity with naringenin) [McIntosh 1990a]; UDP-glucose + naringenin -> UDP + naringenin 7-O-glucoside [McIntosh 1990a, McIntosh 1990b]; UDP-alpha-D-glucose + kaempferol -> UDP + kaempferol 7-O-beta-D-glucoside (90% of activity with naringenin) [McIntosh 1990b]; UDP-alpha-D-glucose + quercetin -> UDP + quercetin 7-O-beta-D-glucoside (164% of activity with naringenin) [McIntosh 1990b]; UDP-glucose + hesperetin -> UDP + hesperetin 7-O-glucoside [McIntosh 1990b]; UDPglucose + 2',4',6',4-tetrahydroxychalcone -> UDP + 2',4',6',4-tetrahydroxychalcone 4'-O-glucoside (64% of activity with naringenin) [McIntosh 1990b]
Metals and ions in Citrus x paradisi: CaCl2, MnCl2, NaCl, MgCl2 at 0.1 mM, 1.0 mM and 10 mM have no effect [McIntosh 1990b]
Inhibitors (-) in Citrus x paradisi: ADP (10 mM, strong) [McIntosh 1990b]; ATP (10 mM, strong) [McIntosh 1990b]; NADPH (10 mM, weak) [McIntosh 1990b]; TTP (10 mM, strong) [McIntosh 1990b]; UDP (10 mM, weak) [McIntosh 1990b]; UTP (10 mM, strong) [McIntosh 1990b]
KM in Citrus x paradisi: 0.063 mM for naringenin [McIntosh 1990a]; 0.124 mM for hesperetin [McIntosh 1990a]; 0.243 mM for UDPglucose [McIntosh 1990a]; 0.08 mM for naringenin [McIntosh 1990b]; 0.11 mM for hesperetin [McIntosh 1990b]; 0.13 mM for 2',4',6',4-tetrahydroxy chalcone [McIntosh 1990b]; 0.37 mM for UDPglucose [McIntosh 1990b]
Specific activity in Citrus x paradisi: 0.0017 µmol/min/mg [McIntosh 1990a]
Source tissue in Citrus x paradisi: leaf [McIntosh 1990a]; seedling (highest activity in leaves, more than in stem and roots) [McIntosh 1990b]
Molecular weight in Citrus x paradisi: 54900 Da (gel filtration) [McIntosh 1990a]
pH optimum in Citrus x paradisi: 7.5 (naringenin) [McIntosh 1990a]; 7.5-8 (hesperetin) [McIntosh 1990a]; 6.5-7.5 [McIntosh 1990b]
pH range in Citrus x paradisi: 5.5-7.5 (60% of maximal activity at pH 5.5 and pH 7.5) [McIntosh 1990a]
Temperature optimum in Citrus x paradisi: 30 °C (assay at) [McIntosh 1990a]; 37 °C [McIntosh 1990b]
Storage in Citrus x paradisi: 4°C, 1% bovine serum albumin, 2-3 days, no loss of activity [McIntosh 1990b]
Purification in Citrus x paradisi: ammonium sulfate, Sephadex G-100, hydroxyapatite, UDP-glucuronic acid agarose, Mono Q, Mono P [McIntosh 1990a]

Protein in Petunia x hybrida: studied in [Durren 1999]
Natural substrates and products in Petunia x hybrida: UDP-alpha-D-glucose + 4',5',7-trihydroxyflavanone -> UDP + 4',5',7-trihydroxyflavanone 7-O-beta-D-glucoside (peak I-III) [Durren 1999]
Substrates and products in Petunia x hybrida: UDP-alpha-D-glucose + apigenin -> UDP + apigenin 7-O-beta-D-glucoside (peak I-III, 49%, 45% and 95% of activity with naringenin respectively) [Durren 1999]; UDP-alpha-D-glucose + kaempferol -> UDP + kaempferol 7-O-beta-D-glucoside (peak I-III, 50%, 46% and 70% of activity with naringenin respectively) [Durren 1999]; UDP-alpha-D-glucose + luteolin -> UDP + luteolin 7-O-beta-D-glucoside (peak I, 52% of activity with naringenin) [Durren 1999]; UDP-alpha-D-glucose + quercetin -> UDP + quercetin 7-O-beta-D-glucoside (peak I, 42% of activity with naringenin) [Durren 1999]; UDP-glucose + hesperetin -> UDP + hesperetin 7-O-glucoside (peak I, 70% of activity with naringenin) [Durren 1999]; UDP-glucose + naringenin -> UDP + naringenin 7-O-glucoside [Durren 1999]
Metals and ions in Petunia x hybrida: activity is not affected by CaCl2 or MgCl2 [Durren 1999]
Inhibitors (-) in Petunia x hybrida: UDP (competitive inhibition) [Durren 1999]
Ki in Petunia x hybrida: 0.00089 mM for UDP (peak I) [Durren 1999]; 0.074 mM for UDP (peak II) [Durren 1999]
KM in Petunia x hybrida: 0.008 mM for naringenin (peak III) [Durren 1999]; 0.01 mM for naringenin (peak I) [Durren 1999]; 0.027 mM for naringenin (peak II) [Durren 1999]; 0.074 mM for UDPglucose (peak II) [Durren 1999]; 0.269 mM for UDPglucose (peak I) [Durren 1999]
Source tissue in Petunia x hybrida: flower bud [Durren 1999]; leaf [Durren 1999]; sepal [Durren 1999]
Molecular weight in Petunia x hybrida: 54400 Da (gel filtration) [Durren 1999]
pH optimum in Petunia x hybrida: 7.5 (50% of maximal activity at pH 6.5, 62% of maximal activity at pH 9.0) [Durren 1999]
Purification in Petunia x hybrida: ammonium sulfate, Superose 12, Mono Q, 3 peaks with 7-O-glucosyltransferase activity [Durren 1999]

Protein in Lycium barbarum: UGT73A10 (B6EWX3) (Chinese wolfberry) [Noguchi 2008]
Substrates and products in Lycium barbarum: does not use UDP-glucuronic acid, UDP-galactose, ADP-glucose, GDP-glucose, and TDP-glucose with esculetin as the glycosyl acceptor; products: (not stated) [Noguchi 2008]; UDP-glucose + naringenin enzyme specificity for UDP-glucose; products: UDP + naringenin 7-O-glucoside [Noguchi 2008]
Inhibitors (-) in Lycium barbarum: Fe2+ enzyme activity is partially inhibited by 0.1 mM Fe2+ (43% residual activity) [Noguchi 2008]; Hg2+ enzyme activity is completely inhibited by 0.1 mM Hg2+ [Noguchi 2008]; Ca2+, Cd2+, Co2+, Cu2+, Mg2+, Mn2+, Ni2+, Sn2+, and Zn2+ (0.1 mM each) have negligible effects on catalytic activity [Noguchi 2008]
Source tissue in Lycium barbarum: fruit [Noguchi 2008]
pH stability in Lycium barbarum: 5 10 at 20°C for 60 min [Noguchi 2008]
Names used in Lycium barbarum: UGT73A10 a flavonoid 7-O-glucosyltransferase with broad acceptor specificity [Noguchi 2008]
KM (mM) in Lycium barbarum: 0.0093 naringenin at pH 7.2 and 30°C [Noguchi 2008]
Temperature Stability [°C] in Lycium barbarum: 40 stable below 40°C, pH 7.2, for 20 min [Noguchi 2008]
kcat (1/s) in Lycium barbarum: 0.89 naringenin at pH 7.2 and 30°C [Noguchi 2008]
pH Optimum in Lycium barbarum: 8 at 30°C [Noguchi 2008]
pH Range in Lycium barbarum: 7 9 [Noguchi 2008]
kcat/KM (1/mM/s) in Lycium barbarum: 97 naringenin at pH 7.2 and 30°C [Noguchi 2008]

Protein in Citrus maxima: studied in [Lewinsohn 1989]
Natural substrates and products in Citrus maxima: UDP-alpha-D-glucose + 4',5',7-trihydroxyflavanone -> UDP + 4',5',7-trihydroxyflavanone 7-O-beta-D-glucoside [Lewinsohn 1989]
Substrates and products in Citrus maxima: UDP-glucose + hesperetin -> UDP + hesperetin 7-O-glucoside [Lewinsohn 1989]
Source tissue in Citrus maxima: fruit [Lewinsohn 1989]; leaf (highest actiity in young leaves) [Lewinsohn 1989]

Protein in Citrus mitis: studied in [Lewinsohn 1989]
Natural substrates and products in Citrus mitis: UDP-alpha-D-glucose + 4',5',7-trihydroxyflavanone -> UDP + 4',5',7-trihydroxyflavanone 7-O-beta-D-glucoside [Lewinsohn 1989]
Substrates and products in Citrus mitis: UDP-glucose + hesperetin -> UDP + hesperetin 7-O-glucoside [Lewinsohn 1989]
Source tissue in Citrus mitis: fruit [Lewinsohn 1989]; leaf [Lewinsohn 1989]

References:
[McIntosh 1990a] McIntosh, C.A.; Latchinian, L.; Mansell, R.L. Flavanone-specific 7-O-glucosyltransferase activity in Citrus paradisi seedlings: purification and characterization (1990), Arch. Biochem. Biophys., 282, 50-57.
[McIntosh 1990b] McIntosh, C.A.; Mansell R.L. Biosynthesis of naringin in Citrus paradisi: UDP-glucosyl-transferase activity in grapefruit seedlings (1990), Phytochemistry, 29, 1533-1538.
[Lewinsohn 1989] Lewinsohn, E.; Britsch, L.; Mazur, Y.; Gressel, J. Flavanone glycoside biosynthesis in Citrus. Chalcone synthase, UDP-glucose: flavanone-7-O-glucosyltransferase and -rhamnosyltransferase activities in cell-free extracts (1989), Plant Physiol., 91, 1323-1328.
[Durren 1999] Durren, R.L.; McIntosh, C.A. Flavanone-7-O-glucosyltransferase activity from Petunia hybrida (1999), Phytochemistry, 52, 793-798.
[Noguchi 2008] Noguchi, A.; Sasaki, N.; Nakao, M.; Fukami, H.; Takahashi, S.; Nishino, T.; Nakayama, T. cDNA cloning of glycosyltransferases from Chinese wolfberry (Lycium barbarum L.) fruits and enzymatic synthesis of a catechin glucoside using a recombinant enzyme (UGT73A10) (2008), J. Mol. Catal. B, 55, 84-92.
[Liu 2018] Liu, X.; Lin, C.; Ma, X.; Tan, Y.; Wang, J.; Zeng, M. Functional characterization of a flavonoid glycosyltransferase in sweet orange (Citrus sinensis) (2018), Front. Plant Sci., 9, 166 .